Neuraminidase (gene NA, UniProt A8C8W6, HMDBP14390)

Organism: Influenza A virus (A/swine/Wisconsin/1/1967(H1N1))
EC: 3.2.1.18
Specific function: Catalyzes the removal of terminal sialic acid residues from viral and cellular glycoconjugates. Cleaves off the terminal sialic acids on the glycosylated HA during virus budding to facilitate virus release. Additionally helps virus spread through the circulation by further removing sialic acids from the cell surface. These cleavages prevent self-aggregation and ensure the efficient spread of the progeny virus from cell to cell. Otherwise, infection would be limited to one round of replication. Described as a receptor-destroying enzyme because it cleaves a terminal sialic acid from the cellular receptors. May facilitate viral invasion of the upper airways by cleaving the sialic acid moieties on the mucin of the airway epithelial cells. Likely to plays a role in the budding process through its association with lipid rafts during intracellular transport. May additionally display a raft-association independent effect on budding. Plays a role in the determination of host range restriction on replication and virulence. Sialidase activity in late endosome/lysosome traffic seems to enhance virus replication.
Domains: Neur (PF00064)

Gene Ontology:
Biological process: carbohydrate metabolic process; viral budding from plasma membrane
Cellular component: integral to membrane; host cell plasma membrane; virion membrane
Molecular function: metal ion binding; exo-alpha-(2->3)-sialidase activity; exo-alpha-(2->6)-sialidase activity; exo-alpha-(2->8)-sialidase activity